L-histidine biosynthesis in Natronomonas pharaonis (strain ATCC 35678 / DSM 2160 / CIP 103997 / JCM 8858 / NBRC 14720 / NCIMB 2260 / Gabara) (Halobacterium pharaonis)

Class: Amino-acid biosynthesis

Sub-pathway: L-histidine from 5-phospho-alpha-D-ribose 1-diphosphate
Step 1 of 9: ATP phosphoribosyltransferase, gene hisG (NP_1062A), UniProt Q3ITB2, EC 2.4.2.17
  1-(5-phospho-beta-D-ribosyl)-ATP + diphosphate = 5-phospho-alpha-D-ribose 1-diphosphate + ATP [RHEA:18473]
  Cofactors: Mg(2+)
  Regulation: Feedback inhibited by histidine.
  Location: Cytoplasm
  Function: Catalyzes the condensation of ATP and 5-phosphoribose 1-diphosphate to form N'-(5'-phosphoribosyl)-ATP (PR-ATP). Has a crucial role in the pathway because the rate of histidine biosynthesis seems to be controlled primarily by regulation of HisG enzymatic activity.
  Evidence for the pathway: by sequence model
Step 2 of 9: Phosphoribosyl-ATP pyrophosphatase, gene hisE (NP_0470A), UniProt Q3IU57, EC 3.6.1.31
  1-(5-phospho-beta-D-ribosyl)-ATP + H2O = 1-(5-phospho-beta-D-ribosyl)-5'-AMP + diphosphate + H(+) [RHEA:22828]
  Location: Cytoplasm
  Evidence for the pathway: by sequence model
Step 3 of 9: Phosphoribosyl-AMP cyclohydrolase, gene hisI (NP_5154A), UniProt Q3IMJ0, EC 3.5.4.19
  1-(5-phospho-beta-D-ribosyl)-5'-AMP + H2O = 1-(5-phospho-beta-D-ribosyl)-5-[(5-phospho-beta-D-ribosylamino)methylideneamino]imidazole-4-carboxamide [RHEA:20049]
  Cofactors: Mg(2+), Zn(2+)
  Location: Cytoplasm
  Function: Catalyzes the hydrolysis of the adenine ring of phosphoribosyl-AMP.
  Evidence for the pathway: by sequence model
Step 4 of 9: 1-(5-phosphoribosyl)-5-[(5-phosphoribosylamino)methylideneamino] imidazole-4-carboxamide isomerase, gene hisA (NP_1268A), UniProt Q3IT10, EC 5.3.1.16
  1-(5-phospho-beta-D-ribosyl)-5-[(5-phospho-beta-D-ribosylamino)methylideneamino]imidazole-4-carboxamide = 5-[(5-phospho-1-deoxy-D-ribulos-1-ylimino)methylamino]-1-(5-phospho-beta-D-ribosyl)imidazole-4-carboxamide [RHEA:15469]
  Location: Cytoplasm
  Evidence for the pathway: by sequence model
Step 5 of 9: Imidazole glycerol phosphate synthase subunit HisF, gene hisF (NP_4158A), UniProt Q3INY2, EC 4.3.2.10
  5-[(5-phospho-1-deoxy-D-ribulos-1-ylimino)methylamino]-1-(5-phospho-beta-D-ribosyl)imidazole-4-carboxamide + L-glutamine = D-erythro-1-(imidazol-4-yl)glycerol 3-phosphate + 5-amino-1-(5-phospho-beta-D-ribosyl)imidazole-4-carboxamide + L-glutamate + H(+) [RHEA:24793]
  Location: Cytoplasm
  Evidence for the pathway: by sequence model
Step 5 of 9: Imidazole glycerol phosphate synthase subunit HisH, gene hisH (NP_0082A), UniProt Q3IUP8, EC 4.3.2.10, 3.5.1.2
  5-[(5-phospho-1-deoxy-D-ribulos-1-ylimino)methylamino]-1-(5-phospho-beta-D-ribosyl)imidazole-4-carboxamide + L-glutamine = D-erythro-1-(imidazol-4-yl)glycerol 3-phosphate + 5-amino-1-(5-phospho-beta-D-ribosyl)imidazole-4-carboxamide + L-glutamate + H(+) [RHEA:24793]
  L-glutamine + H2O = L-glutamate + NH4(+) [RHEA:15889]
  Location: Cytoplasm
  Evidence for the pathway: by sequence model
Step 6 of 9: Imidazoleglycerol-phosphate dehydratase, gene hisB (NP_2258A), UniProt Q3IRM3, EC 4.2.1.19
  D-erythro-1-(imidazol-4-yl)glycerol 3-phosphate = 3-(imidazol-4-yl)-2-oxopropyl phosphate + H2O [RHEA:11040]
  Location: Cytoplasm
  Evidence for the pathway: by sequence model
Step 7 of 9: Histidinol-phosphate aminotransferase, gene hisC (NP_2140A), UniProt Q3IRT1, EC 2.6.1.9
  L-histidinol phosphate + 2-oxoglutarate = 3-(imidazol-4-yl)-2-oxopropyl phosphate + L-glutamate [RHEA:23744]
  Cofactors: pyridoxal 5'-phosphate
  Evidence for the pathway: by sequence model
Step 9 of 9: Histidinol dehydrogenase, gene hisD (NP_2876A), UniProt Q3IQR5, EC 1.1.1.23
  L-histidinol + 2 NAD(+) + H2O = L-histidine + 2 NADH + 3 H(+) [RHEA:20641]
  Cofactors: Zn(2+)
  Function: Catalyzes the sequential NAD-dependent oxidations of L-histidinol to L-histidinaldehyde and then to L-histidine.
  Evidence for the pathway: by sequence model
